EC 3.5.1.116: ureidoglycolate amidohydrolase

Reaction catalysed:
- (S)-ureidoglycolate + H2O + 2 H(+) = glyoxylate + 2 NH4(+) + CO2
Other names: ureidoglycolate hydrolase
Comments:
- This plant enzyme is involved in the degradation of ureidoglycolate, an intermediate of purine degradation.
- Not to be confused with EC 4.3.2.3, which releases urea rather than ammonia.
- Formerly EC 3.5.3.19.
Class: Hydrolases (EC 3.-.-.-) > Acting on carbon-nitrogen bonds, other than peptide bonds (EC 3.5.-.-) > In linear amides (EC 3.5.1.-)
Rhea reactions: (S)-ureidoglycolate + H2O + 2 H(+) = glyoxylate + 2 NH4(+) + CO2 (RHEA:19809)
Cofactors recorded on its proteins: Mn(2+) (2), Ni(2+) (2), Co(2+) (2)
Pathways recorded on its proteins:
- Nitrogen metabolism; (S)-allantoin degradation; glyoxylate from (S)-ureidoglycolate (2)

Swiss-Prot proteins (2 in 2 organisms):
- Arabidopsis thaliana (Mouse-ear cress): UAH (Q8VXY9)
- Oryza sativa subsp. japonica (Rice): UAH (Q2QMN7)
